globotriosylceramide galactohydrolase
KEGG reaction R03618

## Equation
alpha-D-Galactosyl-(1->4)-beta-D-galactosyl-(1->4)-beta-D-glucosyl-(1<->1)-ceramide + H2O <=> D-Galactose + Lactosylceramide

## Compounds
H2O (C00001, H2O)
D-Galactose (C00124, C6H12O6)
Lactosylceramide (C01290, C31H56NO13R)
alpha-D-Galactosyl-(1->4)-beta-D-galactosyl-(1->4)-beta-D-glucosyl-(1<->1)-ceramide (C04737, C37H66NO18R)

## Substrate-product pairs
D-Galactose / alpha-D-Galactosyl-(1->4)-beta-D-galactosyl-(1->4)-beta-D-glucosyl-(1<->1)-ceramide (RC00049)
Lactosylceramide / alpha-D-Galactosyl-(1->4)-beta-D-galactosyl-(1->4)-beta-D-glucosyl-(1<->1)-ceramide (RC00049)

## Pathways
Sphingolipid metabolism (map00600)
Metabolic pathways (map01100)

## Enzymes
alpha-galactosidase (EC 3.2.1.22)
Deleted entry (EC 3.2.1.47)

## Orthologs
alpha-galactosidase (GLA, K01189): human GLA
alpha-galactosidase (melA, K07406): E. coli melA
alpha-galactosidase (galA, rafA, K07407): Arabidopsis AT3G56310, AGAL2, AGAL1

## Comment
Same as: R05961

## Cross-references
RHEA: 21115
